Enzyme: Deleted entry
EC 3.2.1.148
Class: Hydrolases > Glycosylases > Glycosidases, i.e. enzymes that hydrolyse O- and S-glycosyl compounds

Comment
- Deleted entry: ribosylhomocysteinase. This enzyme was transferred to EC 3.13.1.2, 5-deoxyribos-5-ylhomocysteinase, which has since been deleted. The activity is most probably attributable to EC 4.4.1.21, S-ribosylhomocysteine lyase

History
- EC 3.2.1.148 created 1972 as EC 3.3.1.3, transferred 2001 to EC 3.2.1.148, deleted 2004
